Organism: Bifidobacterium longum (strain DJO10A)

Member: Pup--protein ligase, gene pafA (BLD_1975), UniProt B3DRN8, EC 6.3.1.19
  ATP + [prokaryotic ubiquitin-like protein]-L-glutamate + [protein]-L-lysine = ADP + phosphate + N(6)-([prokaryotic ubiquitin-like protein]-gamma-L-glutamyl)-[protein]-L-lysine.
  Evidence for the pathway: by sequence model
Member: Prokaryotic ubiquitin-like protein Pup, gene pup (BLD_1974), UniProt B3DRN7
  Function: Protein modifier that is covalently attached to lysine residues of substrate proteins, thereby targeting them for proteasomal degradation. The tagging system is termed pupylation.
  Evidence for the pathway: by sequence model

Pathway: proteasomal Pup-dependent pathway (protein degradation) in Bifidobacterium longum (strain DJO10A).
